GPX2, glutathione peroxidase 2 (gastrointestinal) (Homo sapiens)
============================================================

Lipid-related gene in the LIPID MAPS Proteome Database (LMP004011). Gene ID 2877. UniProt P18283.

Synonyms: GI-GPx; GPRP; GPRP-2; GPx-2; GPx-GI; GSHPX-GI; GSHPx-2
Alternate names: glutathione peroxidase 2; gastrointestinal glutathione peroxidase; glutathione peroxidase-related protein 2
Map Location: 14q24.1
EC Number: 1.11.1.9
Summary: This gene is a member of the glutathione peroxidase family and encodes a selenium-dependent glutathione peroxidase that is one of two isoenzymes responsible for the majority of the glutathione-dependent hydrogen peroxide-reducing activity in the epithelium of the gastrointestinal tract. The protein encoded by this locus contains a selenocysteine (Sec) residue encoded by the UGA codon, which normally signals translation termination. Alternatively spliced transcript variants have been described. [provided by RefSeq, Feb 2012]
Catalytic Activity: 2 glutathione + H(2)O(2) = glutathione disulfide + 2 H(2)O.
Function: Could play a major role in protecting mammals from the toxicity of ingested organic hydroperoxides. Tert-butyl hydroperoxide, cumene hydroperoxide and linoleic acid hydroperoxide but not phosphatidycholine hydroperoxide, can act as acceptors.
Similarity: Belongs to the glutathione peroxidase family.
Subcellular Location: Cytoplasm. Note=Mainly cytoplasmic.
Subunit: Homotetramer.
Tissue Specificity: Mostly in liver and gastrointestinal tract, not found in heart or kidney.
KEGG pathways: Thyroid hormone synthesis
Reactome pathways: Detoxification of Reactive Oxygen Species; Synthesis of 12-eicosatetraenoic acid derivatives
GO function: electron carrier activity (TAS); glutathione peroxidase activity (TAS)
GO process: interaction with symbiont (IEA); negative regulation of inflammatory response to antigenic stimulus (IEA); response to oxidative stress (IEA); response to symbiotic bacterium (IEA); temperature homeostasis (IEA)
GO component: cytoplasm (TAS); cytosol (TAS); extracellular vesicular exosome (IDA)
Domains: Glutathione peroxidase; Glutathione peroxidase active site; Glutathione peroxidase conserved site; Thioredoxin-like fold